Zfp217 (MGI:MGI:2685408)
GO-CAM causal activity model. Organism: Mus musculus.

Annotated activities:
- Zfp217 acts causally upstream of or within cellular senescence [GO_REF:0000008]